D-myo-inositol (3,4,5,6)-tetrakisphosphate biosynthesis

Organism: Homo sapiens
Source: HumanCyc (Pathway Commons 12) PWY-6365

One of the numerous cytosolic inositol polyphosphates that serve special fiunctions in the cell, D-myo-inositol (3,4,5,6)-tetrakisphosphate has been characterized as a receptor-generated negative intracellular regulator of one or more types of apical Ca2+-activated chloride channels (CaCCs) in epithelial cells (PMID 7935818, 8816834, 11279175), and specifically of the ClC-3 chloride channel, which is involved in tumor cell migration, apoptosis, and inflammatory responses (PMID 18951024). Elevated cytosolic Ca2+ activates CaCC phosphorylation by Ca2+/calmodulin-activated kinase II (CaMKII), increasing the sensitivity of CaCC to Ca2+-triggered opening, and sometimes triggers CaCC opening in some other manner as well. D-myo-inositol (3,4,5,6)-tetrakisphosphate is normally present in cells at a concentration of about 1 μM. However, its concentration slowly increases during sustained stimulation of G-protein-coupled receptors that activate phospholipase C and elevate cytosolic Ca2+ (PMID 1530578). As its concentration rises into the 310 μM range, D-myo-inositol (3,4,5,6)-tetrakisphosphate progressively inhibits the Ca2+-triggered opening of CaCC (PMID 7935818, 8816834, 11279175). The stimulated increase in the concentration of D-myo-inositol (3,4,5,6)-tetrakisphosphate appears to be a result of 1-dephosphorylation of cpd-1107, a molecule that is relatively abundant in cells and has no effect on CaCC function. Inactivation is achieved by phosphorylation back to cpd-1107. Remarkably, these two reactions are carried out by the same enzyme, hs02123-monomer, which is also responsible for the phosphorylation of an earlier intermediate in the pathway, D-myo-inositol (1,3,4)-trisphosphate. The versatility of the enzyme, which can phosphorylate its substrate at different positions, arise from the fact that substrates can approach the active site in up to three different orientations (PMID 11042108). Increased expression of hs02123-monomer enhanced the receptor-activated D-myo-inositol (3,4,5,6)-tetrakisphosphate accumulation, as well as the responsiveness of cells to D-myo-inositol (3,4,5,6)-tetrakisphosphate-mediated negative regulation of CaCC (PMID 8999935).

Steps in order:

Step 1: D-myo-inositol (1,3,4)-trisphosphate + ATP → D-myo-inositol (1,3,4,6)-tetrakisphosphate + ADP + H+
Inputs: ATP + D-myo-inositol (1,3,4)-trisphosphate
Outputs: ADP + H+ + D-myo-inositol (1,3,4,6)-tetrakisphosphate
Location: cytosol
Catalysed by: inositol-polyphosphate kinase/phosphatase (ITPK1) (EC 2.7.1.159)
Evidence (PubMed): 11042108
Leads to: step 2

Step 2: D-myo-inositol (1,3,4,6)-tetrakisphosphate + ATP → D-myo-inositol (1,3,4,5,6)-pentakisphosphate + ADP + H+
Inputs: ATP + D-myo-inositol (1,3,4,6)-tetrakisphosphate
Outputs: ADP + H+ + D-myo-inositol (1,3,4,5,6)-pentakisphosphate
Location: cytosol
Catalysed by: inositol 1,3,4,6-tetrakisphosphate 5-kinase (IPMK) [nuclear lumen] (EC 2.7.1.140)
Where:
  D-myo-inositol (1,3,4,5,6)-pentakisphosphate = myo-inositol 1,3,4,5,6-pentakisphosphate
Evidence (PubMed): 12223481
Leads to: step 3

Step 3: D-myo-inositol (1,3,4,5,6)-pentakisphosphate + H2O → D-myo-inositol (3,4,5,6)-tetrakisphosphate + phosphate
Inputs: H2O + D-myo-inositol (1,3,4,5,6)-pentakisphosphate
Outputs: D-myo-inositol (3,4,5,6)-tetrakisphosphate + phosphate
Location: cytosol
Catalysed by: inositol-polyphosphate kinase/phosphatase (ITPK1); activated by D-myo-inositol (1,3,4)-trisphosphate (EC 3.1.3.-)
Leads to: step 4

Step 4: D-myo-inositol (3,4,5,6)-tetrakisphosphate + ATP → D-myo-inositol (1,3,4,5,6)-pentakisphosphate + ADP + H+
Inputs: D-myo-inositol (3,4,5,6)-tetrakisphosphate + ATP
Outputs: ADP + H+ + D-myo-inositol (1,3,4,5,6)-pentakisphosphate
Location: cytosol
Catalysed by: inositol-polyphosphate kinase/phosphatase (ITPK1) (EC 2.7.1.134)
Evidence (PubMed): 11042108
Leads to: step 3

Members (2): IPMK, ITPK1